Mafk (MGI:MGI:99951)
GO-CAM causal activity model. Organism: Mus musculus.

Annotated activities:
- Mafk has DNA binding [direct assay: PMID 8622968]
- Mafk has DNA-binding transcription factor activity [direct assay: PMID 12220541]
- Mafk acts causally upstream of or within regulation of DNA-templated transcription [direct assay: PMID 12220541]
- Mafk has protein binding; input Bach1 [physical interaction: PMID 8887638]
- Mafk has protein binding; input Bach2 [physical interaction: PMID 8887638]
Other statements:
- Mafk (located in nucleus) [direct assay: PMID 8887638]